13-Deoxycarminomycin
KEGG compound C12428

Properties:
  Formula: C26H29NO9
  Exact mass: 499.1842
  Mol weight: 499.51

Reactions:
  10-Carboxy-13-deoxycarminomycin <=> 13-Deoxycarminomycin + CO2 (R06686)
  13-Deoxycarminomycin + S-Adenosyl-L-methionine <=> 13-Deoxydaunorubicin + S-Adenosyl-L-homocysteine (R06687, EC 2.1.1.292)
  13-Deoxycarminomycin + NADPH + H+ + Oxygen <=> 13-Dihydrocarminomycin + NADP+ + H2O (R06691, EC 1.14.13.181)

Pathways:
  Biosynthesis of type II polyketide products (map01057)
  Biosynthesis of secondary metabolites (map01110)

Classification:
  Lipids > PK  Polyketides > PK13 Aromatic polyketides > PK1305 Anthracyclinones

Cross-references:
  CAS: 76034-18-9
  PubChem: 582818
  ChEBI: 31056
  J-GLOBAL: J128.350B
